A compound

[Properties]
  Sequence: Asp Ile Ile Ile Ile Val Gly Gly
  Type: Peptide
  Organism: Streptococcus pyogenes

[Pathways]
  Quorum sensing (map02024)

This compound is SHP2.
KEGG compound C21224
Also called: Short hydrophobic peptide 2

[Cross-references]
  PubChem: 316933505
